(R)-pantothenate biosynthesis in Chlorobium phaeobacteroides (strain DSM 266 / SMG 266 / 2430)

Class: Cofactor biosynthesis

Sub-pathway: (R)-pantoate from 3-methyl-2-oxobutanoate
Step 1 of 2: 3-methyl-2-oxobutanoate hydroxymethyltransferase, gene panB (Cpha266_1658), UniProt A1BH02, EC 2.1.2.11
  (6R)-5,10-methylene-5,6,7,8-tetrahydrofolate + 3-methyl-2-oxobutanoate + H2O = 2-dehydropantoate + (6S)-5,6,7,8-tetrahydrofolate [RHEA:11824]
  Cofactors: Mg(2+)
  Location: Cytoplasm
  Function: Catalyzes the reversible reaction in which hydroxymethyl group from 5,10-methylenetetrahydrofolate is transferred onto alpha-ketoisovalerate to form ketopantoate.
  Evidence for the pathway: by sequence model

Sub-pathway: beta-alanine from L-aspartate
Step 1 of 1: Aspartate 1-decarboxylase, gene panD (Cpha266_0379), UniProt A1BDG1, EC 4.1.1.11
  L-aspartate + H(+) = beta-alanine + CO2 [RHEA:19497]
  Cofactors: pyruvate
  Location: Cytoplasm
  Function: Catalyzes the pyruvoyl-dependent decarboxylation of aspartate to produce beta-alanine.
  Evidence for the pathway: by sequence model

Sub-pathway: (R)-pantothenate from (R)-pantoate and beta-alanine
Step 1 of 1: Pantothenate synthetase, gene panC (Cpha266_0553), UniProt A1BDY2, EC 6.3.2.1
  (R)-pantoate + beta-alanine + ATP = (R)-pantothenate + AMP + diphosphate + H(+) [RHEA:10912]
  Location: Cytoplasm
  Function: Catalyzes the condensation of pantoate with beta-alanine in an ATP-dependent reaction via a pantoyl-adenylate intermediate.
  Evidence for the pathway: by sequence model
